One subsystem of iEC1364_W, a genome-scale metabolic model of Escherichia coli W: 1 reaction and 1 gene.
The model file names no subsystems; reactions are grouped by the subsystem or pathway that their identifiers have in BiGG, VMH, KEGG or MetaCyc, so a group may be only a fragment of its pathway.

1. UDP-N-acetylglucosamine 4-epimerase, EC 5.1.3.7, 5.1.3.2
   UDP-N-acetyl-D-glucosamine → UDP-N-acetyl-D-galactosamine  (cytosol)
   Genes: ECW_m2193

Subsystem: Aminosugar metabolism